# CAMKK1 (calcium/calmodulin dependent protein kinase kinase 1)

Organism: Homo sapiens
Source: PhosphoSitePlus kinase-substrate dataset
Notation: residue and position, then seven residues on each side, with modifiable residues in lower case

Substrates (5):
- CAMK4 (calcium/calmodulin dependent protein kinase IV): S12 TVPSCSAssCSSVTA (in vitro); T200 EHQVLMktVCGtPGY in Pkinase (in vitro); S13 VPSCSAssCSSVTAS (in vitro)
- BRSK1 (BR serine/threonine kinase 1): T205 VGDSLLEtSCGsPHY in Pkinase (in vitro)
- CAMK1D (calcium/calmodulin dependent protein kinase ID): T180 GkGDVMstACGTPGY in Pkinase (in vitro)
- PRKAA1 (protein kinase AMP-activated catalytic subunit alpha 1): T183 sDGEFLRtsCGsPNy in Pkinase (in vivo)
- CAMK1 (calcium/calmodulin dependent protein kinase I): T177 DPGsVLstACGTPGY in Pkinase (in vitro)
